probable dehydrogenase E1 component (PA4150); also called acoA

Organism: Pseudomonas aeruginosa PAO1
Location: Cytoplasmic
General function: metabolic process
Specific function: oxidoreductase activity, acting on the aldehyde or oxo group of donors, disulfide as acceptor

Gene Ontology:
Function: oxidoreductase activity, acting on the aldehyde or oxo group of donors, disulfide as acceptor
Process: metabolic process